# COL22A1
Organism: Homo sapiens
Protein name: Collagen alpha-1(XXII) chain

Receptors in cell-cell communication lists:
- ITGA1+ITGB1: listed by CellPhoneDB (via LIANA), ICELLNET (via LIANA), LIANA consensus
- ITGA10+ITGB1: listed by CellPhoneDB (via LIANA), ICELLNET (via LIANA), LIANA consensus
- ITGA11+ITGB1: listed by CellPhoneDB (via LIANA), ICELLNET (via LIANA), LIANA consensus
- ITGA2+ITGB1: listed by CellPhoneDB (via LIANA), ICELLNET (via LIANA), LIANA consensus
- ITGB1+ITGA1: listed by CellPhoneDB v5, ICELLNET v2; Adhesion by Collagen/Integrin; adhesion-adhesion; ECM interaction: COL; PMID 15147720, 26857815, 16988024, 21421911
- ITGB1+ITGA10: listed by CellPhoneDB v5, ICELLNET v2; Adhesion by Collagen/Integrin; adhesion-adhesion; ECM interaction: COL; PMID 15147720, 26857815, 16988024, 21421911
- ITGB1+ITGA11: listed by CellPhoneDB v5, ICELLNET v2; Adhesion by Collagen/Integrin; adhesion-adhesion; ECM interaction: COL; PMID 15147720, 26857815, 16988024, 21421911
- ITGB1+ITGA2: listed by CellPhoneDB v5, ICELLNET v2; Adhesion by Collagen/Integrin; adhesion-adhesion; ECM interaction: COL; PMID 15147720, 26857815, 16988024, 21421911
- ITGA1 (Integrin alpha-1): listed by NicheNet v2
- ITGA10 (Integrin alpha-10): listed by NicheNet v2
- ITGA11 (Integrin alpha-11): listed by NicheNet v2
- ITGA2 (Integrin alpha-2): listed by NicheNet v2
- ITGB1 (Integrin beta-1): listed by NicheNet v2